Trimedoxime
Electrophorus, Comparative Toxicogenomics Database, MeSH D014289

Interactions in context:
- Trimedoxime inhibits the reaction [N-ethylmercapto-3-4-dihydroxy-2-hydroxymethylpyrrolidine results in decreased activity of ACHE protein] (PMID 31163137)
